# GPR173
Organism: Homo sapiens
Identifier: Q9NS66
Protein name: Probable G protein-coupled receptor 173

Regulation collected from pathway and interaction resources:
AR (Androgen receptor) regulates transcription of GPR173 [HTRIdb; PMID 20610535]

Intercellular roles and location: cell surface, extracellular, plasma membrane, plasma membrane transmembrane, receptor, transmembrane